Reaction: H2O + 1,3-Dibromopropane <-> Br- + 3-Bromopropanol (SABIO-RK)
MetaNetX Reaction: MNXR133319

Rhodococcus rhodochrous: haloalkane dehalogenase (EC 3.8.1.5), dhaA (P0A3G2). Source: Steady-state and pre-steady-state kinetic analysis of halopropane conversion by a rhodococcus haloalkane dehalogenase (PMID 12834356).
  H2O + 1,3-Dibromopropane => Br- + 3-Bromopropanol; recombinant; pH 9.4, 30 °C; kcat/Km(1,3-Dibromopropane) 5.4e+05 M^-1 s^-1, kcat 2.7 s^-1, Km(1,3-Dibromopropane) 5e-06 M